MNXR195791: selenocysteine Se-methyltransferase

Reaction: S-adenosyl-L-homocysteine + H(+) + Se-methyl-L-selenocysteine = (S)-S-adenosyl-L-methionine + L-selenocysteine
Mass and charge balanced.
Compounds:
- S-adenosyl-L-homocysteine (MNXM1102167; chebi:57856), C14H20N6O5S, charge 0, SMILES NC1=NC=NC2=C1N=CN2[C@@H]1O[C@H](CSCC[C@H]([NH3+])C(=O)[O-])[C@@H](O)[C@H]1O
- H(+) (MNXM1; mnx:PROTON), H, charge 1, SMILES [H+]
- Se-methyl-L-selenocysteine (MNXM2429; chebi:58531), C4H9NO2Se, charge 0, SMILES C[Se]C[C@H]([NH3+])C(=O)[O-]
- (S)-S-adenosyl-L-methionine (MNXM1363766; chebi:142094), C15H23N6O5S, charge 1, SMILES C[S@@+](CC[C@H]([NH3+])C(=O)[O-])C[C@H]1O[C@@H](N2C=NC3=C2N=CN=C3N)[C@H](O)[C@@H]1O
- L-selenocysteine (MNXM732923; chebi:57843), C3H7NO2Se, charge 0, SMILES [NH3+][C@@H](C[SeH])C(=O)[O-]
EC numbers: 2.1.1.280 (selenocysteine Se-methyltransferase)

The same reaction in each source database:
- SABIO-RK 14321: S-Adenosyl-L-methionine + L-Selenocysteine = S-Adenosyl-L-homocysteine + Se-Methyl-L-selenocysteine
- SABIO-RK 14323: S-Adenosyl-L-methionine + Selenocysteine = S-Adenosyl-L-homocysteine + Se-Methylselenocysteine
